Protein: Pde4b (phosphodiesterase 4B, cAMP specific)
Species: Mus musculus
Database: PhosphoSitePlus regulatory sites
Protein type: EC 3.1.4.53; Nucleotide Metabolism - purine; Phosphodiesterase
UniProt: Q8VBU5

Modified sites with a known effect (3):
- S118 phosphorylation: GHSQRREsFLYRSDS | function: enzymatic activity, induced | PMID 26192746
- S130 phosphorylation: SDSDYDLsPKAMSRN | function: enzymatic activity, induced | PMID 26192746
- S304 phosphorylation: KKLMHSSsLNNTSIS | function: enzymatic activity, induced | PMID 26952277
